Pathway: glycolysis
Organism: Pseudomonas fluorescens (strain Pf0-1)

Class: Carbohydrate degradation

Sub-pathway: D-glyceraldehyde 3-phosphate and glycerone phosphate from D-glucose
Step 2 of 4: Glucose-6-phosphate isomerase, gene pgi (Pfl01_4813), UniProt Q3K6Q4, EC 5.3.1.9
  alpha-D-glucose 6-phosphate = beta-D-fructose 6-phosphate [RHEA:11816]
  Location: Cytoplasm
  Function: Catalyzes the reversible isomerization of glucose-6-phosphate to fructose-6-phosphate.
  Evidence for the pathway: by sequence model

Sub-pathway: D-glyceraldehyde 3-phosphate from glycerone phosphate
Step 1 of 1: Triosephosphate isomerase, gene tpiA (Pfl01_0775), UniProt Q3KI88, EC 5.3.1.1
  D-glyceraldehyde 3-phosphate = dihydroxyacetone phosphate [RHEA:18585]
  Location: Cytoplasm
  Function: Involved in the gluconeogenesis. Catalyzes stereospecifically the conversion of dihydroxyacetone phosphate (DHAP) to D-glyceraldehyde-3-phosphate (G3P).
  Evidence for the pathway: by sequence model

Sub-pathway: pyruvate from D-glyceraldehyde 3-phosphate
Step 2 of 5: Phosphoglycerate kinase, gene pgk (Pfl01_5265), UniProt Q3K5F2, EC 2.7.2.3
  (2R)-3-phosphoglycerate + ATP = (2R)-3-phospho-glyceroyl phosphate + ADP [RHEA:14801]
  Location: Cytoplasm
  Evidence for the pathway: by sequence model
Step 3 of 5: 2,3-bisphosphoglycerate-independent phosphoglycerate mutase, gene gpmI (Pfl01_0333), UniProt Q3KJH9, EC 5.4.2.12
  (2R)-2-phosphoglycerate = (2R)-3-phosphoglycerate [RHEA:15901]
  Cofactors: Mn(2+)
  Evidence for the pathway: by sequence model
Step 4 of 5: Enolase, gene eno (Pfl01_1121), UniProt Q3KH92, EC 4.2.1.11
  (2R)-2-phosphoglycerate = phosphoenolpyruvate + H2O [RHEA:10164]
  Cofactors: Mg(2+)
  Location: Cytoplasm. Secreted. Cell surface
  Function: Catalyzes the reversible conversion of 2-phosphoglycerate (2-PG) into phosphoenolpyruvate (PEP). It is essential for the degradation of carbohydrates via glycolysis.
  Evidence for the pathway: by sequence model
